# UDP-glucose:flavonol 7-O-beta-D-glucosyltransferase
KEGG reaction R06810

Equation:
Quercetin + UDP-glucose <=> Quercimeritrin + UDP

Compounds:
* UDP (C00015, C9H14N2O12P2)
* UDP-glucose (C00029, C15H24N2O17P2)
* Quercetin (C00389, C15H10O7)
* Quercimeritrin (C12639, C21H20O12)

Substrate-product pairs:
* UDP / UDP-glucose (RC00005)
* Quercetin / Quercimeritrin (RC00171)

Enzymes:
* flavonol 7-O-beta-glucosyltransferase (EC 2.4.1.237)

Comment:
* flavonol 7-O-beta-glucosyltransferase
